Sema3E-PlexinD1 complex
Mus musculus, CORUM

Sema3E-PlexinD1 signaling plays an important role in initial development of descending axon tracts in the forebrain. Mouse is used as reference organism.

Functions: neuron differentiation; brain development; blood vessel development; vasculature development; plasma membrane
Cell line: COS-7 cells
Purification: anti tag coimmunoprecipitation
Reference: PMID 18054858

Subunits (2):
- Plxnd1 (plexin D1): Plexin-D1
- Sema3e (sema domain, immunoglobulin domain (Ig), short basic domain, secreted, (semaphorin) 3E): Semaphorin-3E
